RHEA:71787: 2-oxoadipate dioxygenase/decarboxylase

Enzyme classification: EC 1.13.11.93, 2-oxoadipate dioxygenase/decarboxylase
Equation: 2-oxoadipate + O2 = (R)-2-hydroxyglutarate + CO2
Participants:
- 2-oxoadipate [2-oxoadipate(2−)]: CHEBI:57499; formula C6H6O5, charge -2; SMILES O=C([O-])CCCC(=O)C(=O)[O-]
- O2 [dioxygen]: CHEBI:15379; formula O2, charge 0; SMILES O=O
- (R)-2-hydroxyglutarate [(R)-2-hydroxyglutarate(2−)]: CHEBI:15801; formula C5H6O5, charge -2; SMILES O=C([O-])CC[C@@H](O)C(=O)[O-]
- CO2 [carbon dioxide]: CHEBI:16526; formula CO2, charge 0; SMILES O=C=O
Reaction SMILES (left to right): O=C([O-])CCCC(=O)C(=O)[O-].O=O>>O=C([O-])CC[C@@H](O)C(=O)[O-].O=C=O
Status: approved, chemically balanced.
Cross-references: MetaCyc RXN-21282

Enzymes curated in Swiss-Prot (8 proteins, 8 organisms):
- Arabidopsis thaliana (Mouse-ear cress): At1g07040, 2-oxoadipate dioxygenase/decarboxylase, chloroplastic (Q9LMJ7; physiological direction left-to-right; experimental; PMID:32523014)
- Escherichia coli (strain K12): ydcJ, 2-oxoadipate dioxygenase/decarboxylase (P76097; experimental; PMID:32523014)
- Oryza sativa subsp. japonica (Rice): FLO7, 2-oxoadipate dioxygenase/decarboxylase, chloroplastic/amyloplastic (Q337M4; physiological direction left-to-right; experimental; PMID:32523014)
- Pseudomonas putida (strain ATCC 47054 / DSM 6125 / CFBP 8728 / NCIMB 11950 / KT2440): hglS, 2-oxoadipate dioxygenase/decarboxylase (Q88CC1; physiological direction left-to-right; experimental; PMID:31064836, PMID:32523014)
- Mycobacterium bovis (strain ATCC BAA-935 / AF2122/97): BQ2027_MB3320, 2-oxoadipate dioxygenase/decarboxylase (P65066; by similarity)
- Mycobacterium tuberculosis (strain ATCC 25618 / H37Rv): Rv3292, 2-oxoadipate dioxygenase/decarboxylase (P9WL01; by similarity)
- Mycobacterium tuberculosis (strain CDC 1551 / Oshkosh): MT3391, 2-oxoadipate dioxygenase/decarboxylase (P9WL00; by similarity)
- Shigella flexneri: ydcJ, 2-oxoadipate dioxygenase/decarboxylase (A0A0H2UZX2; by similarity)

Literature: PMID:31064836
